Single-Stranded-DNAs (cpd28179) in ModelSEED biochemistry

formula C15H21O19P4R5, charge -4; SMILES *OP(=O)([O-])OC[C@H]1O[C@@H](*)C[C@@H]1OP(=O)([O-])OC[C@H]1O[C@@H](*)C[C@@H]1OP(=O)([O-])OC[C@H]1O[C@@H](*)C[C@@H]1OP(=O)([O-])O*

Synonyms: a single stranded DNA; an ssDNA

MetaCyc Single-Stranded-DNAs

Formed in:
- ATP + Supercoiled-Duplex-DNAs <=> ADP + Phosphate + Single-Stranded-DNAs (rxn26076)
- Double-Stranded-DNAs <=> 5-Phosphomononucleotides + Single-Stranded-DNAs (rxn26089, EC 3.1.11.-)
- H2O + ATP + Supercoiled-Duplex-DNAs <=> ADP + Phosphate + 2 Single-Stranded-DNAs (rxn44220, EC 5.6.2.c, 5.6.2.d)
- H2O + Double-Stranded-DNAs <=> 5-Phosphomononucleotides + Single-Stranded-DNAs (rxn47648)
- H2O + ATP + a DNA:RNA duplex <=> ADP + Phosphate + RNA-Holder + Single-Stranded-DNAs (rxn57286)
Consumed in:
- Single-Stranded-DNAs <=> Dinucleotide-Nucleic-Acid + Trinucleotides (rxn17793, EC 3.1.11.4)
- Single-Stranded-DNAs <=> SS-Oligodeoxyribonucleotides (rxn17794, EC 3.1.11.6)
- Single-Stranded-DNAs <=> Short-RNA-Fragments (rxn26088, EC 2.7.7.-)
- Ribonucleoside-Triphosphates + Single-Stranded-DNAs <=> 2 PPi + ssDNA-RNA-primer-hybrid (rxn44535, EC 2.7.7.af)
- H2O + Single-Stranded-DNAs <=> 5-phosphooligonucleotides (rxn45605, EC 3.1.21.2)
- H2O + Single-Stranded-DNAs <=> Ribonucleoside-Monophosphates + SS-Oligodeoxyribonucleotides (rxn46899, EC 3.1.11.6)
- Ribonucleoside-Triphosphates + Single-Stranded-DNAs <=> PPi + ssDNA-RNA-primer-hybrid (rxn57244)
- H2O + Single-Stranded-DNAs <=> 2 Deoxy-Ribonucleoside-Monophosphates (rxn57884)
- Deoxy-Ribonucleoside-Triphosphates + Single-Stranded-DNAs <=> PPi + ssDNA/pppN(pdN)n-1 hybrid (rxn59128)